RHEA:65888: 3-hydroxy-L-kynurenine + 2-oxoglutarate = 4-(2-amino-3-hydroxyphenyl)-2,4-dioxobutanoate + L-glutamate

Left side:
- 3-hydroxy-L-kynurenine [3-hydroxy-L-kynurenine zwitterion]: CHEBI:58125; formula C10H12N2O4, charge 0; SMILES Nc1c(O)cccc1C(=O)C[C@H]([NH3+])C(=O)[O-]
- 2-oxoglutarate [2-oxoglutarate(2−)]: CHEBI:16810; formula C5H4O5, charge -2; SMILES O=C([O-])CCC(=O)C(=O)[O-]
Right side:
- 4-(2-amino-3-hydroxyphenyl)-2,4-dioxobutanoate: CHEBI:157756; formula C10H8NO5, charge -1; SMILES Nc1c(O)cccc1C(=O)CC(=O)C(=O)[O-]
- L-glutamate [L-glutamate(1−)]: CHEBI:29985; formula C5H8NO4, charge -1; SMILES [NH3+][C@@H](CCC(=O)[O-])C(=O)[O-]
Reaction SMILES (left to right): NC1=C(O)C=CC=C1C(=O)C[C@H]([NH3+])C(=O)[O-].O=C([O-])CCC(=O)C(=O)[O-]>>NC1=C(O)C=CC=C1C(=O)CC(=O)C(=O)[O-].[NH3+][C@@H](CCC(=O)[O-])C(=O)[O-]
Status: approved, chemically balanced.
Cross-references: KEGG R04171; MetaCyc RXN-10721
Comment: RHEA:65888 part of RHEA:65884

Literature: PMID:1218085, PMID:19029248, PMID:2072101, PMID:30873412, PMID:13449053, PMID:13357462, PMID:15364907
